Oxidopamine
Rattus, Comparative Toxicogenomics Database, MeSH D016627

Oxidopamine results in increased expression of mRNA:
- GAD1, PDYN (PMID 14622157)

Oxidopamine results in decreased expression of mRNA:
- PDYN (PMID 14622157)
